# Deleted entry
EC 3.1.3.65
